Pathway: Porphyrin-containing compound metabolism
Organism: Hydrogenobacter thermophilus (strain DSM 6534 / IAM 12695 / TK-6)

Class: Porphyrin-containing compound metabolism

Member: Siroheme decarboxylase, gene nirDL (HTH_0209), UniProt D3DFS4, EC 4.1.1.111
  siroheme + 2 H(+) = 12,18-didecarboxysiroheme + 2 CO2 [RHEA:19093] PMID:25083922
  Evidence for the pathway: curator inference (PMID:25083922)
